OptFlux repository model iFF708: genome-scale metabolic model of an organism that the file does not name

The model has 1382 reactions, 810 metabolites and 0 genes. Metabolites by compartment: cytosol 532, mitochondria 163, extracellular 115.

Subsystems (reactions, genes):
- Transport, extracellular: 282, 0
- Exchange reactions: 211, 0
- Salvage pathways: 66, 0
- Transport, mitochondrial: 58, 0
- Phenylalanine, tyrosine, and tryptophan biosynthesis (aromatic amino acids): 52, 0
- Phospholipid biosynthesis: 38, 0
- Glycolysis / Gluconeogenesis: 36, 0
- Pyrimidine metabolism: 35, 0
- Purine metabolism: 34, 0
- Sterol biosynthesis: 31, 0
- Glycine, serine, and threonine metabolism: 23, 0
- Pentose phosphate pathway: 21, 0
- Glutamate metabolism (aminosugars metabolism): 21, 0
- Arginine metabolism: 20, 0
- Galactose metabolism: 20, 0
- Oxidative phosphorylation: 19, 0
- Pyruvate metabolism: 19, 0
- Folate metabolism: 18, 0
- Sphingoglycolipid metabolism: 18, 0
- Pantothenate and CoA metabolism: 18, 0
- Thiamine (vitamin B1) metabolism: 16, 0
- Citrate cycle (TCA cycle): 15, 0
- Branched chain amino acid metabolism (valine, leucine, and isoleucine): 15, 0
- Glycoprotein metabolism: 15, 0
- NAD biosynthesis: 14, 0
- Quinone biosynthesis: 14, 0
- Cytosolic fatty acid synthesis: 14, 0
- Nicotinic acid synthesis from TRP: 13, 0
- Methionine metabolism: 12, 0
- Pyridoxine (vitamin B6) metabolism: 11, 0
- Riboflavin metabolism: 11, 0
- tRNA synthesis: 11, 0
- Mitochondrial type II fatty acid synthase: 11, 0
- Alanine and aspartate metabolism: 10, 0
- Cysteine metabolism: 10, 0
- Histidine biosynthesis: 10, 0
- Lysine metabolism: 9, 0
- Histidine metabolism: 9, 0
- Porphyrin metabolism: 9, 0
- Proline biosynthesis: 9, 0
- One carbon pool by folate: 9, 0
- Anaplerotic reactions: 9, 0
- Trehalose metabolism: 7, 0
- Fructose and mannose metabolism: 7, 0
- Glycerol metabolism (glycerolipid metabolism): 7, 0
- Starch and sucrose metabolism: 7, 0
- Glutathione metabolism: 7, 0
- Fatty acid biosynthesis: 6, 0
- Fatty acid degradation: 5, 0
- Metabolism of other sugars: 4, 0
- Glycogen metabolism: 4, 0
- Aminosugars metabolism: 4, 0
- Asparagine metabolism: 4, 0
- Proteins, peptides and amino acids metabolism: 3, 0
- Methane metabolism: 3, 0
- Glyoxalate and dicarboxylate metabolism: 3, 0
- Reactions with no subsystem: 3, 0
- Nitrogen metabolism: 3, 0
- Beta-alanine metabolism: 2, 0
- Arabinose metabolism: 2, 0
- Glycerol phosphate shuttle: 2, 0
- Cyanoamino acid metabolism: 2, 0
- Other: 1, 0

Biomass reaction Biomass production: 0.0599 UMP + 0.0066 triglycerides + 59.276 ATP + 0.02 sulfate + 0.2904 glycine + 0.0053 1-phosphatidyl-1D-myo-inositols + 0.1927 L-isoleucine + 0.5185 glycogen + 0.2964 L-leucine + 0.0024 dCMP + 0.0036 dAMP + 0.0447 CMP + 0.2862 L-lysine + 0.0006 phosphatidate + 0.0234 alpha,alpha-trehalose + 0.1054 L-glutamine + 0.2646 L-valine + 0.3018 L-glutamate + 0.4588 L-alanine + 0.0507 L-methionine + 0.1607 L-arginine + 0.0036 dTMP + 0.102 L-tyrosine + 0.006 phosphatidylcholines + 0.0045 phosphatidylethanolamines + 0.0663 L-histidine + 0.046 GMP + 0.0015 zymosterol + 1.1348 1,3-beta-D-glucan + 0.2975 L-aspartate + 0.0284 L-tryptophan + 0.1914 L-threonine + 0.1854 L-serine + 0.1017 L-asparagine + 0.1339 L-phenylalanine + 0.0024 dGMP + 0.1647 L-proline + 0.8079 mannan + 0.0007 ergosterol + 0.046 AMP + 0.0066 L-cysteine + 0.0017 phosphatidylserine => 59.276 ADP + biomass + 59.305 phosphate